Olfr649 (MGI:MGI:3030483)
Organism: Mus musculus
Type: Gene Ontology causal activity model

Annotated activities:
- Or52h2 acts causally upstream of or within G protein-coupled receptor signaling pathway [sequence alignment: PMID 14611657]
- Or52h2 acts causally upstream of or within sensory perception of smell [sequence alignment: PMID 14611657]
- Or52h2 has olfactory receptor activity [sequence alignment: PMID 14611657]
Other statements:
- Or52h2 (located in membrane) [sequence alignment: PMID 14611657]